iEcSMS35_1347: Transport
Organism: Escherichia coli SMS-3-5
15 reactions and 14 genes.

- H+ [periplasm] + Octadecenoate (n-C18:1) [periplasm] -> H+ [cytosol] + Octadecenoate (n-C18:1) [cytosol]. Octadecenoate transport via proton symport, encoded by EcSMS35_2505.
- Glycine betaine [periplasm] + H+ [periplasm] <-> Glycine betaine [cytosol] + H+ [cytosol]. Glycine betaine transport via proton symport (periplasm), encoded by proP.
- H+ [periplasm] + Hexadecanoate (n-C16:0) [periplasm] -> H+ [cytosol] + Hexadecanoate (n-C16:0) [cytosol]. Hexadecanoate transport via proton symport, encoded by EcSMS35_2503.
- 1-deoxy-D-xylulose [extracellular space] <-> 1-deoxy-D-xylulose [periplasm]. 1-deoxy-d-xyluose transport, encoded by phoE or ompN or ompC.
- Chitobiose [periplasm] + Phosphoenolpyruvate [cytosol] -> Chitobiose-6-phosphate [cytosol] + Pyruvate [cytosol]. Chitobiose transport via PTS, encoded by chbA and chbB and chbC and ptsH and ptsI. Closed in the default model.
- H+ [periplasm] + Tetradecanoate (n-C14:0) [periplasm] -> H+ [cytosol] + Tetradecanoate (n-C14:0) [cytosol]. Tetradecanoate transport via proton symport, encoded by EcSMS35_2507.
- Dodecanoate (n-C12:0) [periplasm] + H+ [periplasm] -> Dodecanoate (n-C12:0) [cytosol] + H+ [cytosol]. Dodecanoate transport via proton symport, encoded by EcSMS35_2507.
- N Ribosylnicotinamide [periplasm] -> N Ribosylnicotinamide [cytosol]. Nicotinamide riboside transport, encoded by pnuC.
- H+ [periplasm] + Myo-Inositol [periplasm] -> H+ [cytosol] + Myo-Inositol [cytosol]. Myo-inositol transport, no gene assigned.
- H+ [extracellular space] + Myo-Inositol [extracellular space] <-> H+ [cytosol] + Myo-Inositol [cytosol]. Inositol transport in via proton symport, no gene assigned.
- H+ [periplasm] + Octadecanoate (n-C18:0) [periplasm] -> H+ [cytosol] + Octadecanoate (n-C18:0) [cytosol]. Octadecanoate transport via proton symport, encoded by EcSMS35_2505.
- L-gulonate [extracellular space] <-> L-gulonate [periplasm]. L-gulonate transport, encoded by phoE or ompN or ompC.
- Tricarballylate [extracellular space] -> Tricarballylate [periplasm]. Tricarballylate transport into periplasm, no gene assigned.
- L-Leucine [periplasm] + Sodium [periplasm] <-> L-Leucine [cytosol] + Sodium [cytosol]. L-leucine transport in via sodium symport, encoded by brnQ.
- 4-Hydroxy-L-threonine [extracellular space] <-> 4-Hydroxy-L-threonine [periplasm]. 4-hydroxy-L-threonine transport, encoded by phoE or ompN or ompC.